Regulog: TmcR - Desulfovibrionales
Species: Desulfovibrionales
Database: RegPrecise 3
Biological process: Energy metabolism
Regulator family: Rrf2
Regulator type: Transcription factor
Genomes: Desulfovibrio desulfuricans G20 (9 genes); Desulfovibrio vulgaris Hildenborough (9 genes); Desulfovibrio vulgaris str. Miyazaki F (8 genes)
Most common sites: TTCTATACCAAACAGGTATAGTA, TACTCCACCACTACAGTATAGTT, ATGTCTACCCAAAAGATAGAGTT, TTGTCTACCATGACAGTAGTATT, AACTATACCATTGCAGTATACAA, AAATCTACCACGCAAGTAGACTA

Regulated gene orthologs, most conserved first:
- tmcD (hypothetical protein): 3 of 3 genomes (Dde_3707, DVU0266, DvMF_2557)
- tmcC (Transmembrane complex, integral membrane protein): 3 of 3 genomes (Dde_3708, DVU0265, DvMF_2556)
- tmcB (Transmembrane complex, ferredoxin, 2 [4Fe-4S]): 3 of 3 genomes (Dde_3709, DVU0264, DvMF_2555)
- tmcA (cytochrome c class III): 3 of 3 genomes (Dde_3710, DVU0263, DvMF_2554)
- mtrA (response regulator receiver protein): 2 of 3 genomes (Dde_3713, DVU0260)
- divK (response regulator receiver protein): 2 of 3 genomes (Dde_3714, DVU0259)
